Isovaleryl-CoA dehydrogenase, mitochondrial (IVD, UniProt P26440)

Organism: Homo sapiens
Cofactors: FAD
EC: 1.3.8.4

Reactions catalysed
Isovaleryl-CoA + electron-transfer flavoprotein => 3-Methylcrotonyl-CoA + Reduced electron-transfer flavoprotein
Valproic acid CoA + NAD => 2-ene-Valproic acid CoA + NADH